EC 1.2.7.1: pyruvate synthase (BRENDA) (part 4 of 4)

Names used:
- AP120; Trichomonas vaginalis [Meza-Cervantez 2011]
- Ape2126/2128 (ordered locus name); Aeropyrum pernix [Nishizawa 2005]
- bifunctional pyruvate decarboxylase/pyruvate ferredoxin oxidoreductase; Thermococcus guaymasensis [Eram 2014]
- Moth_0064; Moorella thermoacetica [Chen 2018]
- NifJ1; Thermoanaerobacter kivui [Katsyv 2021]
- OFOR; Aeropyrum pernix [Nishizawa 2005]
- PFO; Giardia intestinalis [Emelyanov 2011]
- PFO A; Trichomonas vaginalis [Meza-Cervantez 2011]
- PFOR; Giardia intestinalis, Desulfovibrio vulgaris, Chlamydomonas reinhardtii, Citrobacter sp., Acetivibrio thermocellus, Trichomonas vaginalis, Desulfovibrio piger, Desulfomicrobium sp., Desulfocurvibacter africanus [Townson 1996, Leitsch 2011, Pieulle 2011, Noth 2013, van Lis 2013, Takenaka 2017, Saranyah 2015, Song 2016, Kushkevych 2015, Witt 2019]
- Pfor1; Thermoanaerobacter kivui [Katsyv 2021]
- PforA; Thermoanaerobacterium saccharolyticum [Zhou 2015]
- PFR; Chlamydomonas reinhardtii [van Lis 2013]
- PFR1; Chlamydomonas reinhardtii [Noth 2013]
- POR; Methanococcus maripaludis, Pyrococcus furiosus, Thermococcus guaymasensis [Lin 2003, Zhou 1997, Menon 1998, Eram 2014, Adams 2001]
- POR (bifunctional enzyme that catalyzes both the oxidative and nonoxidative decarboxylation of pyruvate); Pyrococcus furiosus [Ma 1997]
- PorEDABG (five-subunit type enzyme); Hydrogenobacter thermophilus [Ikeda 2006]
- pyruvate ferredoxin oxidoreductase; Pyrococcus furiosus, Citrobacter sp., Acetivibrio thermocellus [Blamey 1993, Menon 1998, Takenaka 2017, Saranyah 2015]
- pyruvate-ferredoxin oxidoreductase; Desulfovibrio piger, Desulfomicrobium sp. [Kushkevych 2015]
- pyruvate:Fd oxidoreductase; Pyrococcus furiosus [Adams 2001]
- pyruvate:ferredoxin oxidoreductase; Hydrogenobacter thermophilus, Giardia intestinalis, Archaeoglobus fulgidus, Desulfovibrio vulgaris, Chlamydomonas reinhardtii, Methanosarcina barkeri, Trichomonas vaginalis [Yoon 1997, Townson 1996, Kunow 1995, Labes 2001, Leitsch 2011, Pieulle 2011, Noth 2013, Emelyanov 2011, van Lis 2013, Bock 1997, Song 2016, Bock 1996b]
- pyruvate:ferredoxin oxidoreductase A; Trichomonas vaginalis [Meza-Cervantez 2011]
- TKV_c04340; Thermoanaerobacter kivui [Katsyv 2021]
- Tsac_0046; Thermoanaerobacterium saccharolyticum [Zhou 2015]
- TTE0445; Caldanaerobacter subterraneus subsp. tengcongensis [Wang 2012]

References:
[Yoon 1997] Yoon, K.S.; Ishii, M.; Kodama, T.; Igarashi, Y. Purification and characterization of pyruvate:ferredoxin oxidoreductase from Hydrogenobacter thermophilus TK-6 (1997), Arch. Microbiol., 167, 275-279.
[Blamey 1993] Blamey, J.M.; Adams, M.W.W. Purification and characterization of pyruvate ferredoxin oxidoreductase from the hyperthermophilic archaeon Pyrococcus furiosus (1993), Biochim. Biophys. Acta, 1161, 19-27.
[Townson 1996] Townson, S.M.; Upcroft, J.A.; Upcroft, P. Characterization and purification of pyruvate:ferredoxin oxidoreductase from Giardia duodenalis (1996), Mol. Biochem. Parasitol., 79, 183-193.
[Kunow 1995] Kunow, J.; Linder, D.; Thauer, R.K. Pyruvate:ferredoxin oxidoreductase from the sulfate-reducing Archaeoglobus fulgidus: molecular composition, catalytic properties, and sequence alignments (1995), Arch. Microbiol., 163, 21-28.
[Lin 2003] Lin, W.C.; Yang, Y.L.; Whitman, W.B. The anabolic pyruvate oxidoreductase from Methanococcus maripaludis (2003), Arch. Microbiol., 179, 444-456.
[Ikeda 2006] Ikeda, T.; Ochiai, T.; Morita, S.; Nishiyama, A.; Yamada, E.; Arai, H.; Ishii, M.; Igarashi, Y. Anabolic five subunit-type pyruvate:ferredoxin oxidoreductase from Hydrogenobacter thermophilus TK-6 (2006), Biochem. Biophys. Res. Commun., 340, 76-82.
[Nishizawa 2005] Nishizawa, Y.; Yabuki, T.; Fukuda, E.; Wakagi, T. Gene expression and characterization of two 2-oxoacid:ferredoxin oxidoreductases from Aeropyrum pernix K1 (2005), FEBS Lett., 579, 2319-2322.
[Labes 2001] Labes, A.; Schoenheit, P. Sugar utilization in the hyperthermophilic, sulfate-reducing archaeon Archaeoglobus fulgidus strain 7324: starch degradation to acetate and CO2 via a modified Embden-Meyerhof pathway and acetyl-CoA synthetase (ADP-forming) (2001), Arch. Microbiol., 176, 329-338.
[Zhou 1997] Zhou, Z.H.; Adams, M.W. Site-directed mutations of the 4Fe-ferredoxin from the hyperthermophilic archaeon Pyrococcus furiosus: role of the cluster-coordinating aspartate in physiological electron transfer reactions (1997), Biochemistry, 36, 10892-10900.
[Menon 1998] Menon, A.L.; Hendrix, H.; Hutchins, A.; Verhagen, M.F.; Adams, M.W. The delta-subunit of pyruvate ferredoxin oxidoreductase from Pyrococcus furiosus is a redox-active, iron-sulfur protein: evidence for an ancestral relationship with 8Fe-type ferredoxins (1998), Biochemistry, 37, 12838-12846.
[Ma 1997] Ma, K.; Hutchins, A.; Sung, S.J.; Adams, M.W. Pyruvate ferredoxin oxidoreductase from the hyperthermophilic archaeon, Pyrococcus furiosus, functions as a CoA-dependent pyruvate decarboxylase (1997), Proc. Natl. Acad. Sci. USA, 94, 9608-9613.
[Leitsch 2011] Leitsch, D.; Burgess, A.G.; Dunn, L.A.; Krauer, K.G.; Tan, K.; Duchene, M.; Upcroft, P.; Eckmann, L.; Upcroft, J.A. Pyruvate:ferredoxin oxidoreductase and thioredoxin reductase are involved in 5-nitroimidazole activation while flavin metabolism is linked to 5-nitroimidazole resistance in Giardia lamblia (2011), J. Antimicrob. Chemother., 66, 1756-1765.
[Pieulle 2011] Pieulle, L.; Stocker, P.; Vinay, M.; Nouailler, M.; Vita, N.; Brasseur, G.; Garcin, E.; Sebban-Kreuzer, C.; Dolla, A. Study of the thiol/disulfide redox systems of the anaerobe Desulfovibrio vulgaris points out pyruvate:ferredoxin oxidoreductase as a new target for thioredoxin 1 (2011), J. Biol. Chem., 286, 7812-7821.
[Noth 2013] Noth, J.; Krawietz, D.; Hemschemeier, A.; Happe, T. Pyruvate:ferredoxin oxidoreductase is coupled to light-independent hydrogen production in Chlamydomonas reinhardtii (2013), J. Biol. Chem., 288, 4368-4377.
[Emelyanov 2011] Emelyanov, V.V.; Goldberg, A.V. Fermentation enzymes of Giardia intestinalis, pyruvate:ferredoxin oxidoreductase and hydrogenase, do not localize to its mitosomes (2011), Microbiology, 157, 1602-1611.
[Meza-Cervantez 2011] Meza-Cervantez, P.; Gonzalez-Robles, A.; Cardenas-Guerra, R.E.; Ortega-Lopez, J.; Saavedra, E.; Pineda, E.; Arroyo, R. Pyruvate:ferredoxin oxidoreductase (PFO) is a surface-associated cell-binding protein in Trichomonas vaginalis and is involved in trichomonal adherence to host cells (2011), Microbiology, 157, 3469-3482.
[van Lis 2013] van Lis, R.; Baffert, C.; Coute, Y.; Nitschke, W.; Atteia, A. Chlamydomonas reinhardtii chloroplasts contain a homodimeric pyruvate:ferredoxin oxidoreductase that functions with FDX1 (2013), Plant Physiol., 161, 57-71.
[Eram 2014] Eram, M.S.; Oduaran, E.; Ma, K.. The bifunctional pyruvate decarboxylase/pyruvate ferredoxin oxidoreductase from Thermococcus guaymasensis (2014), Archaea, 2014, 349379.
[Bock 1997] Bock, A.K.; Schönheit, P.; Teixeira, M. The iron-sulfur centers of the pyruvate:ferredoxin oxidoreductase from Methanosarcina barkeri (Fusaro) (1997), FEBS Lett., 414, 209-212.
[Wang 2012] Wang, Q.; Wang, Q.; Tong, W.; Bai, X.; Chen, Z.; Zhao, J.; Zhang, J.; Liu, S. Regulation of enzyme activity of alcohol dehydrogenase through its interactions with pyruvate-ferredoxin oxidoreductase in Thermoanaerobacter tengcongensis (2012), Biochem. Biophys. Res. Commun., 417, 1018-1023.
[Zhou 2015] Zhou, J.; Olson, D.; Lanahan, A.; Tian, L.; Murphy, S.; Lo, J.; Lynd, L. Physiological roles of pyruvate ferredoxin oxidoreductase and pyruvate formate-lyase in Thermoanaerobacterium saccharolyticum JW/SL-YS485 (2015), Biotechnol. Biofuels, 8, 138.
[Takenaka 2017] Takenaka, M.; Yoon, K.S.; Matsumoto, T.; Ogo, S. Acetyl-CoA production by encapsulated pyruvate ferredoxin oxidoreductase in alginate hydrogels (2017), Biores. Technol., 227, 279-285.
[Saranyah 2015] Saranyah, K.; Kalva, S.; Mukund, N.; Singh, S.K.; Saleena, L.M. Homology modeling and in silico site directed mutagenesis of pyruvate ferredoxin oxidoreductase from Clostridium thermocellum (2015), Comb. Chem. High Throughput Screen., 18, 975-989.
[Song 2016] Song, H.O. Influence of 120 kDa pyruvate:ferredoxin oxidoreductase on pathogenicity of Trichomonas vaginalis (2016), Korean J. Parasitol., 54, 71-74.
[Kushkevych 2015] Kushkevych, I.V. Kinetic properties of pyruvate ferredoxin oxidoreductase of intestinal sulfate-reducing bacteria Desulfovibrio piger Vib-7 and Desulfomicrobium sp. Rod-9 (2015), Pol. J. Microbiol., 64, 107-114.
[Bock 1996b] Bock, A.; Kunow, J.; Glasemacher, J.; Schönheit, P. Catalytic properties, molecular composition and sequence alignments of pyruvate ferredoxin oxidoreductase from the methanogenic archaeon Methanosarcina barkeri (strain Fusaro) (1996), Eur. J. Biochem., 237, 35-44 .
[Adams 2001] Adams, M.; Holden, J.; Menon, A.; Schut, G.; Grunden, A.; Hou, C.; Hutchins, A.; Jenney F.E., J.; Kim, C.; Ma, K.; Pan, G.; Roy, R.; Sapra, R.; Story, S.; Verhagen, M. Key role for sulfur in peptide metabolism and in regulation of three hydrogenases in the hyperthermophilic archaeon Pyrococcus furiosus (2001), J. Bacteriol., 183, 716-724 .
[Witt 2019] Witt, A.; Pozzi, R.; Diesch, S.; Haedicke, O.; Grammel, H. New light on ancient enzymes - in vitro CO2 fixation by pyruvate synthase of Desulfovibrio africanus and Sulfolobus acidocaldarius (2019), FEBS J., 286, 4494-4508 .
[Katsyv 2021] Katsyv, A.; Schoelmerich, M.C.; Basen, M.; Mueller, V. The pyruvate ferredoxin oxidoreductase of the thermophilic acetogen, Thermoanaerobacter kivui (2021), FEBS open bio, 11, 1332-1342 .
[Chen 2018] Chen, P.Y.; Aman, H.; Can, M.; Ragsdale, S.W.; Drennan, C.L. Binding site for coenzyme A revealed in the structure of pyruvate ferredoxin oxidoreductase from Moorella thermoacetica (2018), Proc. Natl. Acad. Sci. USA, 115, 3846-3851 .